Compound: 5'-Oxoaverantin
KEGG compound C20502
Also called: 1,3,6,8-Tetrahydroxy-2-[(1S)-1-hydroxy-5-oxohexyl]anthracene-9,10-dione

Properties:
Formula: C20H18O8
Exact mass: 386.1002
Mol weight: 386.35

Reactions:
(1'S,5'S)-5'-Hydroxyaverantin + NAD+ <=> 5'-Oxoaverantin + NADH + H+ (R10310, EC 1.1.1.352)
(1'S,5'R)-5'-Hydroxyaverantin + NAD+ <=> 5'-Oxoaverantin + NADH + H+ (R10311, EC 1.1.1.352)
5'-Oxoaverantin <=> (1'S,5'S)-Averufin + H2O (R10475, EC 4.2.1.142)

Pathways:
Aflatoxin biosynthesis (map00254)
Metabolic pathways (map01100)
Biosynthesis of secondary metabolites (map01110)

Modules:
Aflatoxin biosynthesis, malonyl-CoA => aflatoxin B1 (M00937)

Cross-references:
PubChem: 172232251
